MNXR113543: geranylgeranyl-diphosphate:geranylgeranyl-diphosphate geranylgeranyltransferase (15-cis-phytoene forming)

Reaction: 2 diphosphate (MNXM11) + 15-cis-phytoene (MNXM1370262) = 2 (2E,6E,10E)-geranylgeranyl diphosphate (MNXM728266)
Mass and charge balanced.
Compounds:
- diphosphate (MNXM11; chebi:33019), HO7P2, charge -3, SMILES [H]OP(=O)([O-])OP(=O)([O-])[O-]
- 15-cis-phytoene (MNXM1370262; chebi:27787), C40H64, charge 0, SMILES CC(C)=CCC/C(C)=C/CC/C(C)=C/CC/C(C)=C/C=C\C=C(/C)CC/C=C(\C)CC/C=C(\C)CCC=C(C)C
- (2E,6E,10E)-geranylgeranyl diphosphate (MNXM728266; chebi:58756), C20H33O7P2, charge -3, SMILES CC(C)=CCC/C(C)=C/CC/C(C)=C/CC/C(C)=C/COP(=O)([O-])OP(=O)([O-])[O-]
EC numbers: 2.5.1.32 (15-cis-phytoene synthase)

The same reaction in each source database:
- KEGG R10177 (geranylgeranyl-diphosphate:geranylgeranyl-diphosphate geranylgeranyltransferase (15-cis-phytoene forming)): 2 Geranylgeranyl diphosphate <=> 15-cis-Phytoene + 2 Diphosphate
- MetaCyc RXN-13323: 2 geranylgeranyl diphosphate => 15-cis-phytoene + 2 diphosphate
- Rhea 34475: 2 (2E,6E,10E)-geranylgeranyl diphosphate = 15-cis-phytoene + 2 diphosphate
- ModelSEED rxn40063 (geranylgeranyl-diphosphate:geranylgeranyl-diphosphate geranylgeranyltransferase (15-cis-phytoene forming)): 2 Geranylgeranyl diphosphate = 2 PPi + 2 H+ + 15-cis-Phytoene
